EC 1.1.1.19: glucuronate reductase (BRENDA)
Reaction: L-gulonate + NADP+ = D-glucuronate + NADPH + H+
Class: Oxidoreductases > Acting on the CH-OH group of donors > With NAD+ or NADP+ as acceptor
Synonyms: AKR1A1, aldehyde reductase, aldehyde reductase II, ALR1, D-glucuronate dehydrogenase, D-glucuronate reductase, D-glucuronic reductase, galacturonate oxidoreductase, hexonate dehydrogenase, L-glucuronate reductase, L-gulonate NAD-3-oxidoreductase, L-hexonate:NADP dehydrogenase, More, NADP-L-gulonate dehydrogenase, PcGOR, TPN l-hexonate dehydrogenase, TPN-L-gulonate dehydrogenase
KEGG pathways: Ascorbate and aldarate metabolism; Butanoate metabolism; Fructose and mannose metabolism; Galactose metabolism; Glycerolipid metabolism; Microbial metabolism in diverse environments; Pentose and glucuronate interconversions
BRENDA pathways: CO2 fixation in Crenarchaeota; ascorbate metabolism; degradation of sugar acids; glutamate and glutamine metabolism; lipid metabolism
MetaCyc pathways: 3-hydroxypropanoate/4-hydroxybutanate cycle; 4-aminobutanoate degradation IV; D-arabinose degradation V; D-galactose degradation IV; D-galacturonate degradation IV; D-glucuronate degradation I; D-xylose degradation II; L-ascorbate biosynthesis IV (animals, D-glucuronate pathway); L-ascorbate biosynthesis VI (plants, myo-inositol pathway); crotonyl-CoA/ethylmalonyl-CoA/hydroxybutyryl-CoA cycle (engineered); cytidine-5'-diphosphate-glycerol biosynthesis

Protein:
- Sus scrofa, Mesocricetus auratus, Mus musculus, Schwanniomyces occidentalis, Bos taurus, Homo sapiens, Rattus norvegicus, Canis lupus familiaris [Flynn 1982, Bublitz 1963, York 1961, Kaufman 1981, Tulsiani 1977, Sivak 1961, Poulsom 1986, Goode 1996, Kaufman 1991, Sato 1993, Bhatnagar 1991, Shinoda 1999, Barski 2005, Linster 2007]
- albino rats; Rattus norvegicus [Sahoo 2010]
- A0A0G4NUS2; Penicillium camemberti, Penicillium camemberti FM 013 [Wagschal 2020]

Natural substrates and products:
- D-glucuronate + NADPH + H+ -> ? + NADP+ (ALR1); Rattus norvegicus [Sahoo 2010]
- D-glucuronate + NADPH -> L-gulonate + NADP+ (catabolism of inositol); Mus musculus [Tulsiani 1977]
- D-glucuronate + NADPH -> L-gulonate + NADP+ (formation of ascorbic acid); Sus scrofa [Bublitz 1963]
- D-glucuronate + NADPH <=> L-gulonate + NADP+; Homo sapiens, Rattus norvegicus, Bos taurus [Goode 1996, Kaufman 1991, Sato 1993, Bhatnagar 1991, Shinoda 1999, Linster 2007]
- D-glucuronate + NADPH <=> L-gulonate + NADP+ (a step in ascorbic acid biosynthesis, overview); Rattus norvegicus [Linster 2007]
- D-glucuronolactone + NADPH <=> L-gulonolactone + NADP+; Homo sapiens, Rattus norvegicus [Linster 2007]
- gamma-hydroxybutyrate + NADP+ -> succinic semialdehyde + NADPH (preverably in a coupled reaction in vivo with reduction of D-glucuronate); Mesocricetus auratus [Kaufman 1991]
- L-gulonate + NADP+ <=> D-glucuronate + NADPH; Homo sapiens, Rattus norvegicus, Bos taurus [Goode 1996, Kaufman 1991, Sato 1993, Bhatnagar 1991, Shinoda 1999]

Substrates and products:
- broad specificity; Sus scrofa [Flynn 1982]
- coupled gamma-hydroxybutyrate oxidation and D-glucuronate reduction; Mesocricetus auratus [Kaufman 1981]
- no reaction with gamma-lactones of the substrates; Sus scrofa [York 1961]
- reduction of D-glyceraldehyde: pro-4R hydrogen is transferred from NADPH, i.e. A-specific, attacks re face of carbonyl group of the D-glyceraldehyde; Sus scrofa [Flynn 1982]
- reduction of aldehyde greatly favored compared to oxidation of alcohol; Mus musculus [Tulsiani 1977]
- 2-deoxyglucose + NADPH + H+ <=> ?; Mus musculus [Tulsiani 1977]
- 2-nitrobenzaldehyde + NADPH + H+ <=> 2-nitrobenzyl alcohol + NADP+; Mus musculus [Tulsiani 1977]
- 3-nitrobenzaldehyde + NADPH + H+ <=> 3-nitrobenzyl alcohol + NADP+; Mus musculus [Tulsiani 1977]
- 4-nitrobenzaldehyde + NADPH <=> 4-nitrobenzyl alcohol + NADP+; Sus scrofa [Flynn 1982]
- 4-nitrobenzaldehyde + NADPH <=> 4-nitrobenzyl alcohol + NADP+ (2-, and 3-isomer also reduced); Mus musculus [Tulsiani 1977]
- benzaldehyde + NADPH + H+ <=> benzyl alcohol + NADP+; Mus musculus [Tulsiani 1977]
- D-aldose + NADPH <=> L-alditol + NADP+; Rattus norvegicus [Sato 1993]
- D-aldose + NADPH <=> L-alditol + NADP+ (i.e. D-xylose, D-glucose, D-galactose are reduced with 100fold less active than D-glucuronate); Homo sapiens [Sato 1993]
- D-arabinose + NADPH + H+ <=> D-arabinitol + NADP+; Mus musculus [Tulsiani 1977]
- D-galactose + NADPH + H+ <=> D-galactitol + NADP+; Mus musculus [Tulsiani 1977]
- D-galacturonate + NADH + H+ -> L-galactonate + NAD+ (the enzyme is active on both glucuronic acid and galacturonic acid, with similar substrate specificities (kcat/Km) using the preferred co-substrate NADPH); Penicillium camemberti, Penicillium camemberti FM 013 [Wagschal 2020]
- D-galacturonate + NADPH + H+ -> L-galactonate + NADP+ (the enzyme is active on both glucuronic acid and galacturonic acid, with similar substrate specificities (kcat/Km) using the preferred co-substrate NADPH); Penicillium camemberti, Penicillium camemberti FM 013 [Wagschal 2020]
- D-galacturonate + NADPH <=> ?; Sus scrofa [Bublitz 1963, York 1961]
- D-glucose + NADPH + H+ <=> D-glucitol + NADP+; Mus musculus [Tulsiani 1977]
- D-glucuronate + NADH + H+ -> D-gulonate + NADH + H+ (the enzyme is active on both glucuronic acid and galacturonic acid, with similar substrate specificities (kcat/Km) using the preferred co-substrate NADPH); Penicillium camemberti, Penicillium camemberti FM 013 [Wagschal 2020]
- D-glucuronate + NADPH + H+ -> L-gulonate + NADP+; Mus musculus, Homo sapiens [Barski 2005]
- D-glucuronate + NADPH + H+ -> L-gulonate + NADP+ (the enzyme is active on both glucuronic acid and galacturonic acid, with similar substrate specificities (kcat/Km) using the preferred co-substrate NADPH); Penicillium camemberti, Penicillium camemberti FM 013 [Wagschal 2020]
- D-glucuronate + NADPH + H+ <=> L-gulonate + NADP+; Canis lupus familiaris [Sato 1993]
- D-glucuronate + NADPH <=> L-gulonate + NADP+; Rattus norvegicus [Linster 2007]
- D-glucurono-3,6-lactone + NADPH + H+ -> L-gulono-1,4-lactone; Penicillium camemberti, Penicillium camemberti FM 013 [Wagschal 2020]
- D-glyceraldehyde + NADPH + H+ <=> glycerol + NADP+; Sus scrofa, Mus musculus [Flynn 1982, Tulsiani 1977]
- D-ribose + NADPH + H+ <=> D-ribitol + NADP+; Mus musculus [Tulsiani 1977]
- D-xylose + NADPH + H+ <=> D-xylitol + NADP+; Mus musculus [Tulsiani 1977]
- DL-glyceraldehyde + NADPH + H+ <=> glycerol + NADP+; Mus musculus [Tulsiani 1977]
- gamma-hydroxybutyrate + NADP+ -> succinic semialdehyde + NADPH; Mesocricetus auratus [Kaufman 1981, Kaufman 1991]
- gamma-hydroxybutyrate + NADP+ <=> succinic semialdehyde + NADPH + H+; Rattus norvegicus [Kaufman 1991]
- L-gulonate + NADP+ -> D-glucuronate + NADPH; Sus scrofa [Flynn 1982, Bublitz 1963]
- L-gulonate + NADP+ <=> D-glucuronate + NADPH; Sus scrofa [York 1961]
- L-gulonate + NADP+ <=> D-glucuronate + NADPH + H+; Canis lupus familiaris [Sato 1993]
- pyridine-3-aldehyde + NADPH <=> 3-hydroxypyridine + NADP+; Sus scrofa, Mus musculus [Flynn 1982, Tulsiani 1977]

Cofactors:
- NADH (clear preference for NADPH as cosubstrate); Penicillium camemberti [Wagschal 2020]
- NADP+; Sus scrofa, Schwanniomyces occidentalis, Homo sapiens, Rattus norvegicus, Bos taurus, Mesocricetus auratus, Canis lupus familiaris [York 1961, Sivak 1961, Goode 1996, Kaufman 1991, Sato 1993, Bhatnagar 1991, Shinoda 1999]
- NADP+ (dependent on); Homo sapiens, Rattus norvegicus [Linster 2007]
- NADPH; Sus scrofa, Schwanniomyces occidentalis, Homo sapiens, Rattus norvegicus, Bos taurus, Mesocricetus auratus, Canis lupus familiaris [Bublitz 1963, York 1961, Sivak 1961, Goode 1996, Kaufman 1991, Sato 1993, Bhatnagar 1991, Shinoda 1999, Sahoo 2010]
- NADPH (clear preference for NADPH as cosubstrate); Penicillium camemberti [Wagschal 2020]
- NADPH (dependent on); Homo sapiens, Rattus norvegicus [Linster 2007]
- NADPH (reduction of D-glyceraldehyde: pro-4R hydrogen is transferred from NADPH, i.e. A-specific, attacks re face of carbonyl group of the D-glyceraldehyde); Sus scrofa [Flynn 1982]

Inhibitors (-):
- potent inhibitors, i.e. carboxylic and sulfonic acids, bind weakly to the free enzyme but strongly to the enzyme-NADP+-binary complex; Homo sapiens [Shinoda 1999]
- synthesis and evaluation of acetic acid derivatives of [1,2,4]triazino[4,3-a]benzimidazole, the compounds do not inhibit aldehyde reductase, overview; Rattus norvegicus [Sahoo 2010]
- 2,3-Butanedione; Sus scrofa [Flynn 1982]
- 2-mercaptoethanol; Mus musculus, Mesocricetus auratus [Tulsiani 1977, Kaufman 1991]
- 2-mercaptoethanol (preincubation of gamma-hydroxybutyrate reductase revealed no inhibitory effect); Rattus norvegicus [Kaufman 1991]
- acetoacetate; Mesocricetus auratus, Rattus norvegicus [Kaufman 1991]
- Al 1576; Canis lupus familiaris, Homo sapiens, Rattus norvegicus [Sato 1993]
- AL-1567; Homo sapiens, Mus musculus [Barski 2005]
- alpha-ketoglutarate; Mesocricetus auratus, Rattus norvegicus [Kaufman 1991]
- Amaranth; Homo sapiens [Shinoda 1999]
- ATP-ribose (competitive versus NADPH); Homo sapiens [Bhatnagar 1991]
- barbiturates; Bos taurus [Goode 1996]
- branched alpha-ketoacids; Mesocricetus auratus, Rattus norvegicus [Kaufman 1991]
- D-galacturonate (reaction with galacturonate displays marked substrate inhibition); Penicillium camemberti [Wagschal 2020]
- diethyldicarbonate; Sus scrofa [Flynn 1982]
- Diphenylhydantoin; Bos taurus [Goode 1996]
- dithiothreitol; Mesocricetus auratus [Kaufman 1991]
- dithiothreitol (preincubation of gamma-hydroxybutyrate reductase revealed no inhibitory effect); Rattus norvegicus [Kaufman 1991]
- DL-beta-hydroxybutyrate; Mesocricetus auratus, Rattus norvegicus [Kaufman 1991]
- haematin; Homo sapiens [Shinoda 1999]
- hydroxylamine; Sus scrofa, Mus musculus [Flynn 1982, Tulsiani 1977]
- iodoacetic acid; Sus scrofa, Mus musculus [Flynn 1982, Tulsiani 1977]
- L-gulonate (competitive inhibitors in reaction with D-glucuronate); Penicillium camemberti [Wagschal 2020]
- L-gulono-1,4-lactone (competitive inhibitors in reaction with D-glucuronate); Penicillium camemberti [Wagschal 2020]
- menadione (competitive versus D-glucuronate); Homo sapiens [Bhatnagar 1991]
- N-ethylmaleimide (no exact differentiation between organisms in the reference); Bos taurus, Rattus norvegicus [Goode 1996]
- NaF; Sus scrofa, Mus musculus [Flynn 1982, Tulsiani 1977]
- p-chloromercuribenzoate; Sus scrofa [Flynn 1982, Bublitz 1963, York 1961]
- p-chloromercuribenzoate (no exact differentiation between organisms in the reference); Bos taurus, Rattus norvegicus [Goode 1996]
- Phenobarbital; Sus scrofa, Mus musculus [Flynn 1982, Tulsiani 1977]
- phenolsulfophthalein; Homo sapiens [Shinoda 1999]
- phenylacetate; Mesocricetus auratus, Rattus norvegicus [Kaufman 1991]
- Phenylglyoxal; Sus scrofa [Flynn 1982]
- ponalrestat; Canis lupus familiaris, Homo sapiens, Rattus norvegicus [Sato 1993]
- pyridoxal 5'-phosphate; Sus scrofa, Homo sapiens [Flynn 1982, Bhatnagar 1991]
- Salicylates; Mesocricetus auratus, Rattus norvegicus [Kaufman 1991]
- sorbinil; Bos taurus, Homo sapiens, Rattus norvegicus [Poulsom 1986, Linster 2007]
- Statil; Bos taurus [Poulsom 1986]
- Sulfobromophthalein; Homo sapiens [Shinoda 1999]
- Tolrestat; Canis lupus familiaris, Homo sapiens, Rattus norvegicus [Sato 1993]
- Valproate poor; Bos taurus [Poulsom 1986]
- Zn2+; Mus musculus [Tulsiani 1977]

KM:
- 0.00045 mM for gamma-hydroxybutyrate (coupled reaction of gamma-hydroxybutyrate oxidation and D-glucuronate reduction, brain and kidney); Rattus norvegicus [Kaufman 1991]
- 0.00045 mM for gamma-hydroxybutyrate (enzyme from brain, D-glucuronate reduction-coupled assay); Rattus norvegicus [Kaufman 1991]
- 0.0014 mM for NADP+ (coupled reaction of gamma-hydroxybutyrate oxidation and D-glucuronate reduction); Mesocricetus auratus [Kaufman 1981]
- 0.0022 mM for gamma-hydroxybutyrate (enzyme from kidney, uncoupled assay); Rattus norvegicus [Kaufman 1991]
- 0.0022 mM for gamma-hydroxybutyrate (kidney); Rattus norvegicus [Kaufman 1991]
- 0.0025 mM for gamma-hydroxybutyrate (brain); Rattus norvegicus [Kaufman 1991]
- 0.0025 mM for gamma-hydroxybutyrate (enzyme from brain, uncoupled assay); Rattus norvegicus [Kaufman 1991]
- 0.0058 mM for NADPH (pH 7.5, 37°C, cosubstrate: D-glucuronate); Penicillium camemberti [Wagschal 2020]
- 0.009 mM for NADPH; Sus scrofa [Flynn 1982]
- 0.02 mM for NADP+ (uncoupled reaction); Sus scrofa, Mesocricetus auratus [Flynn 1982, York 1961, Kaufman 1981]
- 0.036 mM for NADPH; Mus musculus [Tulsiani 1977]
- 0.0543 mM for D-glucuronate (defined as D-glucuronate reductase); Rattus norvegicus, Bos taurus [Goode 1996]
- 0.0543 mM for D-glucuronate (no exact differentiation between organisms in the reference); Rattus norvegicus, Bos taurus [Goode 1996]
- 0.097 mM for D-glucuronate (pH 7.5, 37°C, cosubstrate: NADPH, spectrometric assay); Penicillium camemberti [Wagschal 2020]
- 0.133 mM for 4-nitrobenzaldehyde; Mus musculus [Tulsiani 1977]
- 0.33 mM for D-glucuronate; Homo sapiens [Linster 2007]
- 0.35 mM for 4-nitrobenzaldehyde; Sus scrofa [Flynn 1982]
- 0.4 mM for NADH (pH 7.5, 37°C, cosubstrate: D-glucuronate); Penicillium camemberti [Wagschal 2020]
- 0.526 mM for 3-Nitrobenzaldehyde; Mus musculus [Tulsiani 1977]
- 0.57 mM for D-galacturonate (pH 7.5, 37°C, cosubstrate: NADPH, spectrometric assay); Penicillium camemberti [Wagschal 2020]
- 0.69 mM for D-glucuronolactone; Homo sapiens [Linster 2007]
- 0.769 mM for 2-nitrobenzaldehyde; Mus musculus [Tulsiani 1977]
- 0.95 mM for D-galacturonate (pH 7.5, 37°C, cosubstrate: NADPH, HPLC assay); Penicillium camemberti [Wagschal 2020]
- 1.05 mM for benzaldehyde; Mus musculus [Tulsiani 1977]
- 1.6 mM for D-glucuronate; Canis lupus familiaris [Sato 1993]
- 1.671 mM for DL-glyceraldehyde; Mus musculus [Tulsiani 1977]
- 1.96 mM for D-galacturonate (pH 7.5, 37°C, cosubstrate: NADH, spectrometric assay); Penicillium camemberti [Wagschal 2020]
- 139.9 mM for D-arabinose; Mus musculus [Tulsiani 1977]
- 2.1 mM for L-gulonate; Canis lupus familiaris [Sato 1993]
- 2.6 mM for Pyridine-3-aldehyde; Sus scrofa [Flynn 1982]
- 3.1 mM for D-glucuronate; Homo sapiens [Sato 1993]
- 3.15 mM for D-galacturonate (pH 7.5, 37°C, cosubstrate: NADH, HPLC assay); Penicillium camemberti [Wagschal 2020]
- 3.34 mM for D-glucuronate (pH 7.5, 37°C, cosubstrate: NADPH, HPLC assay); Penicillium camemberti [Wagschal 2020]
- 333 mM for D-galactose; Mus musculus [Tulsiani 1977]
- 333 mM for D-glucose; Mus musculus [Tulsiani 1977]
- 333 mM for D-ribose; Mus musculus [Tulsiani 1977]
- 333 mM for D-xylose; Mus musculus [Tulsiani 1977]
- 4.8 mM for D-glyceraldehyde; Sus scrofa [Flynn 1982]
- 4.8 mM for L-gulonate; Homo sapiens [Sato 1993]
- 500 mM for 2-deoxyglucose; Mus musculus [Tulsiani 1977]
- 6.2 mM for D-glucuronate; Rattus norvegicus [Sato 1993]
- 6.3 mM for D-glucuronate (pH 7.5, 37°C, cosubstrate: NADH, HPLC assay); Penicillium camemberti [Wagschal 2020]
- 6.48 mM for D-glucuronate (pH 7.5, 37°C, cosubstrate: NADH, spectrometric assay); Penicillium camemberti [Wagschal 2020]
- 7.1 mM for D-glucurono-3,6-lactone (pH 7.5, 37°C, cosubstrate: NADPH); Penicillium camemberti [Wagschal 2020]
- 7.3 mM for L-gulonate; Sus scrofa [Flynn 1982, York 1961]
- 7.6 mM for L-gulonate; Rattus norvegicus [Sato 1993]
- 8.4 mM for D-glucuronate; Sus scrofa [Flynn 1982]
- 9.1 mM for D-glucuronate; Mus musculus [Tulsiani 1977]

kcat:
- 0.119 per mM * s, L-gulonate, steady state kinetic; Homo sapiens [Bhatnagar 1991]
- 10.82 per mM * s, D-glucuronate, steady state kinetic; Homo sapiens [Bhatnagar 1991]
- 1124 per mM * s, NADPH, steady state kinetic; Homo sapiens [Bhatnagar 1991]
- 1.26 s-1 for D-glucuronate (pH 7.5, 37°C, cosubstrate: NADH, spectrometric assay); Penicillium camemberti [Wagschal 2020]
- 11.9 s-1 for D-glucuronate (pH 7.5, 37°C, cosubstrate: NADPH, spectrometric assay); Penicillium camemberti [Wagschal 2020]
- 13 s-1 for D-glucuronate (pH 7.5, 37°C, cosubstrate: NADPH, HPLC assay); Penicillium camemberti [Wagschal 2020]
- 13.6 s-1 for D-galacturonate (pH 7.5, 37°C, cosubstrate: NADPH, HPLC assay); Penicillium camemberti [Wagschal 2020]
- 18.5 s-1 for D-galacturonate (pH 7.5, 37°C, cosubstrate: NADH, HPLC assay); Penicillium camemberti [Wagschal 2020]
- 2.3 s-1 for D-glucurono-3,6-lactone (pH 7.5, 37°C, cosubstrate: NADPH); Penicillium camemberti [Wagschal 2020]
- 4.5 s-1 for D-galacturonate (pH 7.5, 37°C, cosubstrate: NADH, spectrometric assay); Penicillium camemberti [Wagschal 2020]
- 7.4 s-1 for NADH (pH 7.5, 37°C, cosubstrate: D-glucuronate); Penicillium camemberti [Wagschal 2020]
- 7.6 s-1 for D-glucuronate (pH 7.5, 37°C, cosubstrate: NADH, HPLC assay); Penicillium camemberti [Wagschal 2020]
- 8.9 s-1 for D-galacturonate (pH 7.5, 37°C, cosubstrate: NADPH, spectrometric assay); Penicillium camemberti [Wagschal 2020]
- 9.6 s-1 for NADPH (pH 7.5, 37°C, cosubstrate: D-glucuronate); Penicillium camemberti [Wagschal 2020]

kcat/KM:
- 0.19 mM-1 s-1 for D-glucuronate (pH 7.5, 37°C, cosubstrate: NADH, spectrometric assay); Penicillium camemberti [Wagschal 2020]
- 0.32 mM-1 s-1 for D-glucurono-3,6-lactone (pH 7.5, 37°C, cosubstrate: NADPH); Penicillium camemberti [Wagschal 2020]
- 1.2 mM-1 s-1 for D-glucuronate (pH 7.5, 37°C, cosubstrate: NADH, HPLC assay); Penicillium camemberti [Wagschal 2020]
- 12.3 mM-1 s-1 for D-glucuronate (pH 7.5, 37°C, cosubstrate: NADPH, spectrometric assay); Penicillium camemberti [Wagschal 2020]
- 14.3 mM-1 s-1 for D-galacturonate (pH 7.5, 37°C, cosubstrate: NADPH, HPLC assay); Penicillium camemberti [Wagschal 2020]
- 16 mM-1 s-1 for D-galacturonate (pH 7.5, 37°C, cosubstrate: NADPH, spectrometric assay); Penicillium camemberti [Wagschal 2020]
- 1655 mM-1 s-1 for NADPH (pH 7.5, 37°C, cosubstrate: D-glucuronate); Penicillium camemberti [Wagschal 2020]
- 19 mM-1 s-1 for NADH (pH 7.5, 37°C, cosubstrate: D-glucuronate); Penicillium camemberti [Wagschal 2020]
- 2.3 mM-1 s-1 for D-galacturonate (pH 7.5, 37°C, cosubstrate: NADH, spectrometric assay); Penicillium camemberti [Wagschal 2020]
- 3.89 mM-1 s-1 for D-glucuronate (pH 7.5, 37°C, cosubstrate: NADPH, HPLC assay); Penicillium camemberti [Wagschal 2020]
- 5.87 mM-1 s-1 for D-galacturonate (pH 7.5, 37°C, cosubstrate: NADH, HPLC assay); Penicillium camemberti [Wagschal 2020]

Specific activity:
- 0.0025 µmol/min/mg (no exact differentiation between organisms in the reference); Rattus norvegicus, Bos taurus [Goode 1996]
- 0.0025 µmol/min/mg (substrate D-glucuronate, defined as D-glucuronate reductase); Rattus norvegicus, Bos taurus [Goode 1996]
- 1.339 µmol/min/mg (highly purified enzyme, substrate NADPH); Homo sapiens [Sato 1993]
- 5.45 µmol/min/mg; Sus scrofa [Flynn 1982]

Localisation:
- endoplasmic reticulum membrane; Homo sapiens, Rattus norvegicus [Linster 2007]

Source tissue:
- brain; Rattus norvegicus [Kaufman 1991]
- intestine (low activity); Mus musculus [Barski 2005]
- kidney; Sus scrofa, Homo sapiens, Rattus norvegicus, Canis lupus familiaris [Flynn 1982, Bublitz 1963, York 1961, Kaufman 1991, Sato 1993, Shinoda 1999]
- kidney (cortex); Homo sapiens, Rattus norvegicus [Sato 1993]
- kidney (high activity. Expression is limited to the proximal tubules and parietal epithelium of Bowman's capsule. the intensity of staining increases with age); Mus musculus [Barski 2005]
- kidney (high activity. Expression is limited to the proximal tubules. Enzyme is present in the 9 week old fetal kidney); Homo sapiens [Barski 2005]
- lens; Homo sapiens, Rattus norvegicus, Bos taurus [Goode 1996]
- liver; Mesocricetus auratus, Mus musculus, Homo sapiens, Rattus norvegicus [Kaufman 1981, Tulsiani 1977, Kaufman 1991, Bhatnagar 1991, Shinoda 1999, Linster 2007]
- liver (low activity); Mus musculus [Barski 2005]
- muscle; Rattus norvegicus [Kaufman 1991]

Subunits:
- dimer (2 * 36000, SDS-PAGE, no exact differentiation between organisms in the reference); Rattus norvegicus, Bos taurus [Goode 1996]
- monomer; Homo sapiens, Rattus norvegicus [Linster 2007]
- monomer (1 * 33000, SDS-PAGE); Mus musculus [Tulsiani 1977]
- monomer (1 * 36700, SDS-PAGE); Sus scrofa [Flynn 1982]
- monomer (1 * 39000, SDS-PAGE); Homo sapiens [Sato 1993]

Molecular weight:
- 33000 Da (1 * 33000, SDS-PAGE); Mus musculus [Tulsiani 1977]
- 33000 Da (SDS-PAGE, gel filtration); Sus scrofa [Flynn 1982]
- 35000 Da (gel filtration); Mus musculus [Tulsiani 1977]
- 36000 Da (2 * 36000, SDS-PAGE, no exact differentiation between organisms in the reference); Rattus norvegicus, Bos taurus [Goode 1996]
- 36000 Da (gel filtration); Homo sapiens [Sato 1993]
- 36700 Da (1 * 36700, SDS-PAGE); Sus scrofa [Flynn 1982]
- 39000 Da (gel filtration); Homo sapiens [Sato 1993]
- 60000-70000 Da (no exact differentiation between organisms in the reference, gel filtration); Rattus norvegicus, Bos taurus [Goode 1996]

pH optimum:
- 6-7 (DL-glyceraldehyde); Mus musculus [Tulsiani 1977]
- 6.2-6.6 (D-glucuronate); Mus musculus [Tulsiani 1977]
- 7 (shifted pH-optimum for the coupled reaction of oxidation of gamma-hydroxybutyrate and reduction of D-glucuronate in vitro); Mesocricetus auratus [Kaufman 1991]
- 7.5; Rattus norvegicus, Penicillium camemberti [Kaufman 1991, Wagschal 2020]
- 7.5 (in vivo for coupled reaction of gamma-hydroxybutyrate oxidation and D-glucuronate reduction); Mesocricetus auratus [Kaufman 1991]
- 7.5 (no exact differentiation between organisms in the reference); Rattus norvegicus, Bos taurus [Goode 1996]
- 8 (assay at, ALR1); Rattus norvegicus [Sahoo 2010]
- 8.5 (substrate L-gulonate or D-glucuronate); Homo sapiens [Bhatnagar 1991]
- 8.6-9.3; Sus scrofa [Bublitz 1963, York 1961]
- 9 (substrate gamma-hydroxybutyrate, at pH 7.0 activity is reduced by 50%); Mesocricetus auratus [Kaufman 1991]

pH range:
- 7-10; Homo sapiens, Rattus norvegicus, Mesocricetus auratus [Kaufman 1991, Bhatnagar 1991]

Temperature optimum:
- 37 °C (assay at, ALR1); Rattus norvegicus [Sahoo 2010]
- 38 °C (no exact differentiation between organisms in the reference); Rattus norvegicus, Bos taurus [Goode 1996]

pH stability:
- 5-10.5 (irreversible loss of activity below pH 5.0 and above pH 11); Homo sapiens [Bhatnagar 1991]
- 7 (most stable); Sus scrofa [York 1961]
- 8 (no exact differentiation between organisms in the reference); Rattus norvegicus, Bos taurus [Goode 1996]
- 8 (rapid decrease of activity above pH 8.0); Rattus norvegicus, Bos taurus [Goode 1996]

Thermal stability:
- 37 °C (K(T)0.5-value); Penicillium camemberti [Wagschal 2020]
- 40 °C (1 h, complete unfolding); Penicillium camemberti [Wagschal 2020]
- 40 °C (15 min, 50% loss of activity, ammonium sulfate fraction); Sus scrofa [York 1961]
- 50 °C (15 min, complete inactivation, ammonium sulfate fraction); Sus scrofa [York 1961]

Stability:
- EDTA 1 mM protects against heat denaturation at 40°C; Sus scrofa [York 1961]
- lyophilization destroys activity; Sus scrofa [York 1961]

Storage:
- -5°C, 2 weeks; Sus scrofa [Bublitz 1963, York 1961]

Organic solvents:
- Acetone (inactivates); Sus scrofa [York 1961]
- Ethanol (inactivates); Sus scrofa [York 1961]

Cloning:
- expression in Escherichia coli; Penicillium camemberti [Wagschal 2020]

Purification:
- no exact differentiation between organisms in the reference; Rattus norvegicus, Bos taurus [Goode 1996]

Names used:
- the enzyme belongs to the aldo-keto reductase superfamily; Homo sapiens, Rattus norvegicus [Linster 2007]
- AKR1A1; Homo sapiens, Rattus norvegicus [Linster 2007]
- aldehyde reductase; Homo sapiens, Rattus norvegicus [Linster 2007]
- ALR1; Rattus norvegicus [Sahoo 2010]
- galacturonate oxidoreductase; Penicillium camemberti [Wagschal 2020]
- PcGOR; Penicillium camemberti [Wagschal 2020]
- TPN l-hexonate dehydrogenase; Homo sapiens, Rattus norvegicus [Linster 2007]

References:
[Flynn 1982] Flynn, T.G.; Cromlish, J.A.; Davidson, W.S. Aldehyde reductase (L-hexonate: NADP dehydrogenase) from pig kidney (1982), Methods Enzymol., 89, 501-506.
[Bublitz 1963] Bublitz, C.; Lehninger, A.L. Ascorbic acid synthesis in animal tissue I. TPN-L-gulonate dehydrogenase (1963), Methods Enzymol., 6, 334-337.
[York 1961] York, J.L.; Grollman, A.P.; Bublitz, C. TPN-L-gulonate dehydrogenase (1961), Biochim. Biophys. Acta, 47, 298-306.
[Kaufman 1981] Kaufman, E.E.; Nelson, T. Kinetics of coupled gamma-hydroxybutyrate oxidation and D-glucuronate reduction by an NADP+-dependent oxidoreductase (1981), J. Biol. Chem., 256, 6890-6894.
[Tulsiani 1977] Tulsiani, D.R.P.; Touster, O. Resolution and partial characterization of two aldehyde reductases of mammalian liver (1977), J. Biol. Chem., 252, 2545-2550.
[Sivak 1961] Sivak, A.; Hoffmann-Ostenhof, O. Enzymes of meso-inositol catabolism in the yeast Schwanniomyces occidentalis (1961), Biochim. Biophys. Acta, 53, 426-428.
[Poulsom 1986] Poulsom, R. Inhibition of hexonate dehydrogenase and aldose reductase from bovine retina by sorbinil, statil, M79175 and valproate (1986), Biochem. Pharmacol., 35, 2955-2959.
[Goode 1996] Goode, D.; Lewis, M.E.; Crabbe, M.J.C. Accumulation of xylitol in the mammalian lens is realted to glucoronate metabolism (1996), FEBS Lett., 395, 174-178.
[Kaufman 1991] Kaufman, E.E.; Nelson, T. An overview of gamma-hydroxybutyrate catabolism: the role of the cytosolic NADP+-dependent oxidoreductase EC 1.1.1.19 and of a mitochondrial hydroxyacid-oxoacid transhydrogenase in the initial, rate-limiting step in this pathway (1991), Neurochem. Res., 16, 965-974.
[Sato 1993] Sato, S.; Kador, P.F. Human kidney aldose and aldehyde reductases (1993), J. Diabetes Complicat., 7, 179-187.
[Bhatnagar 1991] Bhatnagar, A.; Das, B.; Liu, S.Q.; Srivastava, S.K. Human liver aldehyde reductase: pH dependence of steady-state kinetic parameters (1991), Arch. Biochem. Biophys., 287, 329-336.
[Shinoda 1999] Shinoda, M.; Mori, S.; Shintani, S.; Ishikura, S.; Hara, A. Inhibition of human aldehyde reductase by drugs for testing the function of liver and kidney (1999), Biol. Pharm. Bull., 22, 741-744.
[Barski 2005] Barski, O.A.; Papusha, V.Z.; Ivanova, M.M.; Rudman, D.M.; Finegold, M.J. Developmental expression and function of aldehyde reductase in proximal tubules of the kidney (2005), Am. J. Physiol. Renal Physiol., 289, F200-F207.
[Linster 2007] Linster, C.L.; Van Schaftingen, E. Vitamin C. Biosynthesis, recycling and degradation in mammals (2007), FEBS J., 274, 1-22.
[Sahoo 2010] Sahoo, P.K.; Behera, P. Synthesis and biological evaluation of [1,2,4]triazino[4,3-a] benzimidazole acetic acid derivatives as selective aldose reductase inhibitors (2010), Eur. J. Med. Chem., 45, 909-914.
[Wagschal 2020] Wagschal, K.; Jordan, D.B.; Hart-Cooper, W.M.; Chan, V.J. Penicillium camemberti galacturonate reductase C-1 oxidation/reduction of uronic acids and substrate inhibition mitigation by aldonic acids (2020), Int. J. Biol. Macromol., 153, 1090-1098 .